Organism: Ralstonia nicotianae (strain ATCC BAA-1114 / GMI1000) (Ralstonia solanacearum)

Sub-pathway: dUMP from dCTP (dUTP route)
Step 1 of 2: dCTP deaminase, gene dcd (RSc2366), UniProt Q8XWV4, EC 3.5.4.13
  dCTP + H2O + H(+) = dUTP + NH4(+) [RHEA:22680]
  Evidence for the pathway: by sequence model
Step 2 of 2: Deoxyuridine 5'-triphosphate nucleotidohydrolase, gene dut (RSc2463), UniProt Q8XWL1, EC 3.6.1.23
  dUTP + H2O = dUMP + diphosphate + H(+) [RHEA:10248]
  Cofactors: Mg(2+)
  Evidence for the pathway: by sequence model

Pathway: dUMP biosynthesis (pyrimidine metabolism) in Ralstonia nicotianae (strain ATCC BAA-1114 / GMI1000) (Ralstonia solanacearum).
